GLTP
Organism: Homo sapiens

Complexes listed under this subunit:
1. GLTP x2 [PDB; PDB:2evs, PDB:4gjq, PDB:4ghs, PDB:3rwv, PDB:4gxg]